leucyl aminopeptidase
KEGG ortholog K01255
Symbol: CARP, pepA
EC: 3.4.11.1

Reactions catalysed
  Cys-Gly + H2O <=> L-Cysteine + Glycine (R00899)
  R-S-Cysteinylglycine + H2O <=> S-Substituted L-cysteine + Glycine (R04951)

Pathways
  Glutathione metabolism (map00480)
  Metabolic pathways (map01100)

Functional classification
  KEGG Orthology (KO) > Brite Hierarchies > Protein families: metabolism > Peptidases and inhibitors
  Enzymes > 3. Hydrolases > 3.4  Acting on peptide bonds (peptidases) > 3.4.11  Aminopeptidases > 3.4.11.1  leucyl aminopeptidase
  Peptidases and inhibitors > Metallo peptidases > Family M17: leucyl aminopeptidase family

Genes in model organisms
  Drosophila melanogaster (fruit fly): S-Lap7, S-Lap3, Dip-B
  Caenorhabditis elegans (nematode): lap-2
  Arabidopsis thaliana (thale cress): LAP1, AT4G30910, LAP2
  Escherichia coli K-12 MG1655: pepA
  Bacillus subtilis subsp. subtilis 168: yuiE
  Danio rerio (zebrafish): zgc:152830
  Oryza sativa japonica (Japanese rice): 4352123
  Mycobacterium tuberculosis H37Rv: pepB
  Pseudomonas aeruginosa PAO1: pepA
  Synechocystis sp. PCC 6803: lap

Cross-references
  COG: COG0260

References
  Reijns M et al. Mutagenesis of PepA suggests a new model for the Xer/cer synaptic complex. Mol Microbiol 57:927-41 (2005) doi:10.1111/j.1365-2958.2005.04716.x
  Bhosale M et al. Characterization of two M17 family members in Escherichia coli, Peptidase A and Peptidase B. Biochem Biophys Res Commun 395:76-81 (2010) doi:10.1016/j.bbrc.2010.03.142
